Protein lipoylation via exogenous pathway in Aeromonas salmonicida (strain A449)

Class: Protein modification

Sub-pathway: protein N(6)-(lipoyl)lysine from lipoate
Step 1 of 2: Lipoate-protein ligase A, gene lplA (ASA_2980), UniProt A4SQ09, EC 6.3.1.20
  L-lysyl-[lipoyl-carrier protein] + (R)-lipoate + ATP = N(6)-[(R)-lipoyl]-L-lysyl-[lipoyl-carrier protein] + AMP + diphosphate + H(+) [RHEA:49288]
  Location: Cytoplasm
  Evidence for the pathway: by sequence model
Step 2 of 2: Lipoate-protein ligase A, gene lplA (ASA_2980), UniProt A4SQ09, EC 6.3.1.20
  L-lysyl-[lipoyl-carrier protein] + (R)-lipoate + ATP = N(6)-[(R)-lipoyl]-L-lysyl-[lipoyl-carrier protein] + AMP + diphosphate + H(+) [RHEA:49288]
  Location: Cytoplasm
  Evidence for the pathway: by sequence model
